Pathway figure: EMT in the DNA damage response, double‐strand break repair pathway choice and its implications in cancer treatment
Paper: Role of EMT in the DNA damage response, double‐strand break repair pathway choice and its implications in cancer treatment. Caroline Moyret‐Lalle, et al. Cancer Sci. 2022 Jul;113(7):2214-2223. PMC9277259, F2

Caption: Poly(ADP‐ribose)polymerase (PARP) inhibitor‐driven synthetic lethality in the contexts of DNA damage repair deficiencies. PARP inhibitors repress single‐strand break (SSB) repair and base excision repair, as well as TMEJ. While normal cells can repair the resulting double‐strand breaks (DSBs) via the error‐free HR pathway, HR‐deficient cells (e.g., BRCA1/2‐deficient cells) cannot escape from these deleterious effects. In BRCA2‐deficient cells, high dependency on SSA is lethal because this repair system is error prone and causes cell catastrophe. The PARP trapping activity, which is the most marked for talazoparib and the weakest for veliparib, also leads to DNA damage and yields therapeutic efficacies
